Equation: rifampicin + NADPH + O2 = rifampicin para-naphthoquinone carboxamide + NADP(+) + H2O + H(+)
Left side:
- rifampicin [rifampicin zwitterion]: CHEBI:71365; formula C43H58N4O12, charge 0; SMILES CO[C@H]1/C=C/O[C@@]2(C)Oc3c(C)c([O-])c4c(O)c(c(/C=N/N5CC[NH+](C)CC5)c(O)c4c3C2=O)NC(=O)/C(C)=C\C=C\[C@H](C)[C@H](O)[C@@H](C)[C@@H](O)[C@@H](C)[C@H](OC(C)=O)[C@@H]1C
- NADPH [NADPH(4−)]: CHEBI:57783; formula C21H26N7O17P3, charge -4; SMILES NC(=O)C1=CN([C@@H]2O[C@H](COP(=O)([O-])OP(=O)([O-])OC[C@H]3O[C@@H](n4cnc5c(N)ncnc54)[C@H](OP(=O)([O-])[O-])[C@@H]3O)[C@@H](O)[C@H]2O)C=CC1
- O2 [dioxygen]: CHEBI:15379; formula O2, charge 0; SMILES O=O
Right side:
- rifampicin para-naphthoquinone carboxamide [rifampicin para-naphthoquinone carboxamide(2−)]: CHEBI:142731; formula C43H56N4O13, charge -2; SMILES CO[C@@H](/C=C/O[C@@]1(C)Oc2c(C)c([O-])c3c(c2C1=O)C(=O)C(/C=N/N1CCN(C)CC1)=C([O-])C3=O)[C@@H](C)[C@@H](OC(C)=O)[C@H](C)[C@H](O)[C@H](C)[C@@H](O)[C@@H](C)/C=C/C=C(/C)C(N)=O
- NADP(+) [NADP(3−)]: CHEBI:58349; formula C21H25N7O17P3, charge -3; SMILES NC(=O)c1ccc[n+]([C@@H]2O[C@H](COP(=O)([O-])OP(=O)([O-])OC[C@H]3O[C@@H](n4cnc5c(N)ncnc54)[C@H](OP(=O)([O-])[O-])[C@@H]3O)[C@@H](O)[C@H]2O)c1
- H2O [water]: CHEBI:15377; formula H2O, charge 0; SMILES O
- H(+) [hydron]: CHEBI:15378; formula H, charge 1; SMILES [H+]
Reaction SMILES (left to right): CO[C@H]1/C=C/O[C@@]2(C)OC3=C(C2=O)C2=C(O)\C(/C=N/N4CC[NH+](C)CC4)=C(NC(=O)/C(C)=C\C=C\[C@H](C)[C@H](O)[C@@H](C)[C@@H](O)[C@@H](C)[C@H](OC(C)=O)[C@@H]1C)/C(O)=C\2C(/[O-])=C\3C.NC(=O)C1=CN([C@@H]2O[C@H](COP(=O)([O-])OP(=O)([O-])OC[C@H]3O[C@@H](N4C=NC5=C4N=CN=C5N)[C@H](OP(=O)([O-])[O-])[C@@H]3O)[C@@H](O)[C@H]2O)C=CC1.O=O>>CO[C@@H](/C=C/O[C@@]1(C)OC2=C(C)C([O-])=C3C(=O)C([O-])=C(/C=N/N4CCN(C)CC4)C(=O)C3=C2C1=O)[C@@H](C)[C@@H](OC(C)=O)[C@H](C)[C@H](O)[C@H](C)[C@@H](O)[C@@H](C)/C=C/C=C(/C)C(N)=O.NC(=O)C1=CC=C[N+]([C@@H]2O[C@H](COP(=O)([O-])OP(=O)([O-])OC[C@H]3O[C@@H](N4C=NC5=C4N=CN=C5N)[C@H](OP(=O)([O-])[O-])[C@@H]3O)[C@@H](O)[C@H]2O)=C1.[H]O[H].[H+]
Status: approved, chemically balanced.

Enzymes curated in Swiss-Prot (3 proteins, 3 organisms):
- Nocardia farcinica (strain IFM 10152): rox (Q5YTV5; physiological direction left-to-right; experimental; PMID:29578336)
- Streptomyces venezuelae (strain ATCC 10712 / CBS 650.69 / DSM 40230 / JCM 4526 / NBRC 13096 / PD 04745): rox (F2R776; physiological direction left-to-right; experimental; PMID:29398560)
- Rhodococcus hoagii (Prescottella equi): iri (P95598; physiological direction left-to-right; by similarity)

Literature: PMID:29398560, PMID:29578336

Enzyme classification: EC 1.14.13.211, rifampicin monooxygenase
Comment: Multi-step reaction: RHEA:58684 + RHEA:58680 + RHEA:58700 + RHEA:58704 + RHEA:58708
Rhea entry RHEA:58696.
